boldine
Homo sapiens, Comparative Toxicogenomics Database, MeSH C011686

Boldine affects the splicing of mRNA:
- TERT (PMID 25746354)

Boldine results in decreased activity of protein:
- TERT (PMID 25746354)

Effects on cell and tissue processes:
- boldine results in decreased cell population proliferation, in HEK293 Cells (PMID 25746354)
- boldine results in decreased cell population proliferation, in MCF-7 Cells (PMID 25746354)
- boldine results in decreased cell population proliferation, in Breast, Cell Line, Tumor (PMID 25746354)
